Lys-Lys/Arg-Xaa endopeptidase
KEGG ortholog K20755
EC: 3.4.21.121

Functional classification
- KEGG Orthology (KO) > Brite Hierarchies > Protein families: metabolism > Peptidases and inhibitors
- Enzymes > 3. Hydrolases > 3.4  Acting on peptide bonds (peptidases) > 3.4.21  Serine endopeptidases > 3.4.21.121  Lys-Lys/Arg-Xaa endopeptidase
- Peptidases and inhibitors > Serine peptidases > Family S8: subtilisin family

Cross-references
- COG: COG1404 COG4935

References
- Kobayashi H et al. Structural basis for the kexin-like serine protease from Aeromonas sobria as sepsis-causing factor. J Biol Chem 284:27655-63 (2009) PMID:19654332
